Organism: Desulfohalobium retbaense DSM 5692
Source: RegPrecise 3
Regulator type: RNA regulatory element
Size: 9 genes in 2 operons
Method: comparative genomics reconstruction; positions are relative to the first gene's start codon

Regulated operons:
- thiD-thiZ-thiX-thiY. Element: TCTTTCGCTAGGGGA... at -262 (score 72.7). Genes: thiD (Dret_2294): Phosphomethylpyrimidine kinase (EC 2.7.4.7); thiZ (Dret_2295): Hydroxymethylpyrimidine ABC transporter, ATPase component; thiX (Dret_2296): Hydroxymethylpyrimidine ABC transporter, transmembrane component; thiY (Dret_2297): Hydroxymethylpyrimidine ABC transporter, substrate-binding component.
- thiS-thiG-thiH-thiF-thiE. Element: CACAATGCTGGGGGA... at -280 (score 63.7). Genes: thiS (Dret_0726): Sulfur carrier protein ThiS; thiG (Dret_0727): Thiazole synthase; thiH (Dret_0728): 2-iminoacetate synthase (EC 1.3.99.n2); thiF (Dret_0729): Sulfur carrier protein adenylyltransferase ThiF; thiE (Dret_0730): Thiamin-phosphate pyrophosphorylase (EC 2.5.1.3).

Regulon: TPP regulon
Biological process: Thiamine biosynthesis
Effector: Thiamine pyrophosphate
Regulator family: RF00059
Regulog: TPP - Desulfovibrionales
